MNXR169772: homomethionine N-monooxygenase

Reaction: an L-polyhomomethionine (MNXM1088846) + 2 reduced [NADPH--hemoprotein reductase] (MNXM1090405) + 2 O2 (MNXM735438) = an (E)-omega-(methylsulfanyl)-alkanal oxime (MNXM1088849) + 2 oxidized [NADPH--hemoprotein reductase] (MNXM1090406) + CO2 (MNXM13) + 3 H2O (WATER)
Not balanced or not checked.
Compounds:
- an L-polyhomomethionine (MNXM1088846; rheaP:13111)
- reduced [NADPH--hemoprotein reductase] (MNXM1090405; rheaG:11964)
- O2 (MNXM735438; chebi:15379), O2, charge 0, SMILES O=O
- an (E)-omega-(methylsulfanyl)-alkanal oxime (MNXM1088849; rheaP:13114)
- oxidized [NADPH--hemoprotein reductase] (MNXM1090406; rheaG:11965)
- CO2 (MNXM13; chebi:16526), CO2, charge 0, SMILES O=C=O
- H2O (WATER; mnx:WATER), H2O, charge 0, SMILES [H]O[H]
EC numbers: 1.14.14.42 (homomethionine N-monooxygenase)

The same reaction in each source database:
- Rhea 51972: an L-polyhomomethionine + 2 reduced [NADPH--hemoprotein reductase] + 2 O2 = an (E)-omega-(methylsulfanyl)-alkanal oxime + 2 oxidized [NADPH--hemoprotein reductase] + CO2 + 3 H2O + 2 H(+)
